Propanoate metabolism in Pseudomonas aeruginosa PAO1
Subsystem of Published model iMO1056, a genome-scale metabolic model of Pseudomonas aeruginosa PAO1. It holds 1 reaction and 1 gene.
The model file names no subsystems; reactions are grouped by the subsystem or pathway that their identifiers have in BiGG, VMH, KEGG or MetaCyc, so a group may be only a fragment of its pathway.

reaction | equation | compartment | EC | gene rule | PMID
Propionyl-CoA carboxylase | ATP + Bicarbonate + Propanoyl-CoA -> ADP + H+ + (S)-Methylmalonyl-CoA + Phosphate | cytosol | 6.4.1.3 | liuD | -